2(R)-HPOT
KEGG compound C16341
Also called: (2R)-(9Z,12Z,15Z)-2-Hydroperoxyoctadecatri-9,12,15-enoic acid; 2(R)-HpOTrE

[Properties]
* Formula: C18H30O4
* Exact mass: 310.2144
* Mol weight: 310.43

[Reactions]
* (9Z,12Z,15Z)-Octadecatrienoic acid + Oxygen <=> 2(R)-HPOT (R12775, EC 1.13.11.92)

[Pathways]
* alpha-Linolenic acid metabolism (map00592)
* Biosynthesis of secondary metabolites (map01110)

[Classification]
* Lipids > FA  Fatty acyls > FA02 Octadecanoids > FA0200 Other Octadecanoids

[Cross-references]
* PubChem: 47205649
* NIKKAJI: J1.150.308J
